Organism: Escherichia coli O6:H1 (strain CFT073 / ATCC 700928 / UPEC)

Sub-pathway: D-fructose 6-phosphate from N-acetylneuraminate
Step 1 of 5: N-acetylneuraminate lyase 1, gene nanA1 (c3979), UniProt Q8FD58, EC 4.1.3.3
  aceneuramate = aldehydo-N-acetyl-D-mannosamine + pyruvate [RHEA:23296]
  Location: Cytoplasm
  Evidence for the pathway: by sequence model
Step 1 of 5: N-acetylneuraminate lyase 2, gene nanA2 (c3639), UniProt Q8FDU7, EC 4.1.3.3
  aceneuramate = aldehydo-N-acetyl-D-mannosamine + pyruvate [RHEA:23296]
  Location: Cytoplasm
  Evidence for the pathway: by sequence model
Step 2 of 5: N-acetylmannosamine kinase, gene nanK1 (c3976), UniProt Q8FD60, EC 2.7.1.60
  an N-acyl-D-mannosamine + ATP = an N-acyl-D-mannosamine 6-phosphate + ADP + H(+) [RHEA:23832]
Step 2 of 5: N-acetylmannosamine kinase, gene nanK2 (c3638), UniProt Q8FDU8, EC 2.7.1.60
  an N-acyl-D-mannosamine + ATP = an N-acyl-D-mannosamine 6-phosphate + ADP + H(+) [RHEA:23832]
  Function: Catalyzes the phosphorylation of N-acetylmannosamine (ManNAc) to ManNAc-6-P.
Step 3 of 5: N-acetylmannosamine-6-phosphate 2-epimerase, gene nanE (c3977), UniProt P0A762, EC 5.1.3.9
  an N-acyl-D-mannosamine 6-phosphate => an N-acyl-D-glucosamine 6-phosphate [RHEA:23932]
  aldehydo-N-acetyl-D-mannosamine 6-phosphate => N-acetyl-D-glucosamine 6-phosphate [RHEA:25257]
  Function: Epimerase involved in the degradation of sialic acid. Converts N-acetylmannosamine-6-phosphate (ManNAc-6-P) to N-acetylglucosamine-6-phosphate (GlcNAc-6-P).
  Evidence for the pathway: by sequence model
Step 5 of 5: Glucosamine-6-phosphate deaminase, gene nagB (c0753), UniProt Q8FJX7, EC 3.5.99.6
  alpha-D-glucosamine 6-phosphate + H2O = beta-D-fructose 6-phosphate + NH4(+) [RHEA:12172]
  Regulation: Allosterically activated by N-acetylglucosamine 6-phosphate (GlcNAc6P).
  Function: Catalyzes the reversible isomerization-deamination of glucosamine 6-phosphate (GlcN6P) to form fructose 6-phosphate (Fru6P) and ammonium ion.
  Evidence for the pathway: by sequence model

Pathway: N-acetylneuraminate degradation (amino-sugar metabolism) in Escherichia coli O6:H1 (strain CFT073 / ATCC 700928 / UPEC).
